MNXR183220: keratan sulfate 1,4-beta-D-galactanohydrolase

Reaction: (Gal)3(GlcNAc)2(S)3 = H2O
Not balanced or not checked.
Compounds:
- (Gal)3(GlcNAc)2(S)3 (MNXM174028; seedM:cpd21723)
- H2O (WATER; mnx:WATER), H2O, charge 0, SMILES [H]O[H]

The same reaction in each source database:
- ModelSEED rxn39864 (keratan sulfate 1,4-beta-D-galactanohydrolase): H2O = (Gal)3(GlcNAc)2(S)3
